One subsystem of Szappanos2011_GeneticInteractionNetwork_YeastMetabolism (BioModels MODEL1107190000), a genome-scale metabolic model of Saccharomyces cerevisiae: 27 reactions and 42 genes.

reaction | equation | compartment | EC | gene rule | PMID
1 3 beta glucan synthase | UDPglucose → 1 3 beta D Glucan + H + UDP | cytosol | 2.4.1.34 | ((ELO2 [YCR034W] and GSC2 [YGR032W]) and GAS2 [YLR343W]) or ((ELO2 [YCR034W] and GSC2 [YGR032W]) and GAS3 [YMR215W]) or ((ELO2 [YCR034W] and FKS3 [YMR306W]) and GAS3 [YMR215W]) or ((ELO2 [YCR034W] and FKS1 [YLR342W]) and GAS4 [YOL132W]) or ((ELO2 [YCR034W] and FKS3 [YMR306W]) and GAS4 [YOL132W]) or ((ELO2 [YCR034W] and GSC2 [YGR032W]) and GAS5 [YOL030W]) or ((ELO2 [YCR034W] and FKS1 [YLR342W]) and GAS5 [YOL030W]) or ((ELO2 [YCR034W] and FKS3 [YMR306W]) and GAS5 [YOL030W]) or ((ELO2 [YCR034W] and FKS1 [YLR342W]) and GAS2 [YLR343W]) or ((ELO2 [YCR034W] and FKS3 [YMR306W]) and GAS2 [YLR343W]) or ((ELO2 [YCR034W] and GSC2 [YGR032W]) and GAS4 [YOL132W]) or ((ELO2 [YCR034W] and FKS1 [YLR342W]) and GAS3 [YMR215W]) or ((ELO2 [YCR034W] and GSC2 [YGR032W]) and GAS1 [YMR307W]) or ((ELO2 [YCR034W] and FKS1 [YLR342W]) and GAS1 [YMR307W]) or ((ELO2 [YCR034W] and FKS3 [YMR306W]) and GAS1 [YMR307W]) | -
1 6 beta glucan synthase | UDPglucose → 1 6 beta D Glucan + H + UDP | cytosol | - | KRE6 [YPR159W] or SKN1 [YGR143W] | -
Aminoacetoneoxygen oxidoreductase deaminating flavin containing | Aminoacetone + H2O + O2 → Hydrogen peroxide + Methylglyoxal + Ammonium | cytosol | 1.4.3.21, 1.4.3.4, 1.4.3.6 | - | -
L LactaldehydeNADP 1 oxidoreductase | H + Methylglyoxal + Nicotinamide adenine dinucleotide phosphate reduced → L Lactaldehyde + NADP+ | cytosol | 1.1.1.21 | GRE2 [YOL151W] or GRE3 [YHR104W] | -
lactaldehyde dehydrogenase | H2O + L Lactaldehyde + NAD+ → 2 H + L Lactate + Nicotinamide adenine dinucleotide reduced | cytosol | 1.2.1.21 | - | -
lactoylglutathione lyase | Reduced glutathione + Methylglyoxal → R S Lactoylglutathione | cytosol | 4.4.1.5 | GLO1 [YML004C] | -
hydroxyacylglutathione hydrolase | H2O + R S Lactoylglutathione → Reduced glutathione + H + D Lactate | cytosol | 3.1.2.6 | GLO2 [YDR272W] | -
D lactate dehydrogenase cytosolicmitochondrial | D Lactate [cytosol] + 2 Ferricytochrome c [mitochondria] → Pyruvate [cytosol] + 2 Ferrocytochrome c [mitochondria] | several | 1.1.2.4 | (CYC1 [YJR048W] and DLD1 [YDL174C]) or (CYC7 [YEL039C] and DLD1 [YDL174C]) or (CYC1 [YJR048W] and DLD3 [YEL071W]) or (CYC7 [YEL039C] and DLD3 [YEL071W]) | -
Acetaldehyde condensation | 2 Acetaldehyde → R Acetoin | cytosol | - | PDC1 [YLR044C] or PDC6 [YGR087C] or PDC5 [YLR134W] | -
R R butanediol dehydrogenase | R R 2 3 Butanediol + NAD+ ⇌ R Acetoin + H + Nicotinamide adenine dinucleotide reduced | cytosol | 1.1.1.4 | BDH1 [YAL060W] | -
Endopolygalacturonase extracellular | H2O + Pectin → D Galacturonate | extra_organism | - | PGU1 [YJR153W] | -
glucan 1 4 alpha glucosidase vacuole | glycogen + H2O → D Glucose | vacuole | 3.2.1.3 | SGA1 [YIL099W] | -
glycogen synthase UDPGlc | UDPglucose → glycogen + H + UDP | cytosol | 2.4.1.11 | (GLG1 [YKR058W] and GSY2 [YLR258W]) or (GLG1 [YKR058W] and GSY1 [YFR015C]) or (GLG2 [YJL137C] and GSY1 [YFR015C]) or (GLG2 [YJL137C] and GSY2 [YLR258W]) | -
glucan 1 4 alpha glucosidase | glycogen + H2O → D Glucose | cytosol | 3.2.1.3 | GDB1 [YPR184W] | -
D sorbitol reductase | D Glucose + H + Nicotinamide adenine dinucleotide phosphate reduced → NADP+ + D Sorbitol | cytosol | 1.1.1.21 | GRE3 [YHR104W] | -
D sorbitol dehydrogenase D fructose producing | NAD+ + D Sorbitol → D Fructose + H + Nicotinamide adenine dinucleotide reduced | cytosol | 1.1.1.14 | SOR1 [YJR159W] | -
glycogen phosphorylase | glycogen + Phosphate → D Glucose 1 phosphate | cytosol | 2.4.1.1 | GPH1 [YPR160W] | -
glycogen starch synthase | H2O + UDPglucose → 1 4 alpha D Glucosyl n + H + UDP | cytosol | 2.4.1.11 | (GLG1 [YKR058W] and GSY1 [YFR015C]) or (GLG2 [YJL137C] and GSY1 [YFR015C]) or (GLG1 [YKR058W] and GSY2 [YLR258W]) or (GLG2 [YJL137C] and GSY2 [YLR258W]) | -
1 4 alpha glucan branching enzyme | 1 4 alpha D Glucosyl n → glycogen + H2O | cytosol | 2.4.1.18 | GLC3 [YEL011W] | -
hydroxyacylglutathione hydrolase mitochondrial | H2O + R S Lactoylglutathione → Reduced glutathione + H + D Lactate | mitochondria | 3.1.2.6 | GLO4 [YOR040W] | -
methylglyoxal synthase | Dihydroxyacetone phosphate → Methylglyoxal + Phosphate | cytosol | 4.2.3.3 | - | -
L sorbitol dehydrogenase L sorbose producing | NAD+ + L Sorbitol → H + Nicotinamide adenine dinucleotide reduced + L Sorbose | cytosol | 1.1.1.14 | SOR1 [YJR159W] | -
sucrose hydrolyzing enxyme extracellular | H2O + Sucrose → D Fructose + D Glucose | extra_organism | 3.2.1.26 | SUC2 [YIL162W] | -
alpha alpha trehalose phosphate synthase UDP forming | D Glucose 6 phosphate + UDPglucose → H + alpha alpha Trehalose 6 phosphate + UDP | cytosol | 2.4.1.15 | (TPS1 [YBR126C] and TPS2 [YDR074W] and TSL1 [YML100W]) or (TPS1 [YBR126C] and TPS2 [YDR074W] and TPS3 [YMR261C]) | -
trehalose phosphatase | H2O + alpha alpha Trehalose 6 phosphate → Phosphate + Trehalose | cytosol | 3.1.3.12 | (TPS1 [YBR126C] and TPS2 [YDR074W] and TSL1 [YML100W]) or (TPS1 [YBR126C] and TPS2 [YDR074W] and TPS3 [YMR261C]) | -
alpha alpha trehalase | H2O + Trehalose → 2 D Glucose | cytosol | 3.2.1.28 | NTH1 [YDR001C] or NTH2 [YBR001C] | -
alpha alpha trehalase vacuolar | H2O + Trehalose → 2 D Glucose | vacuole | 3.2.1.28 | ATH1 [YPR026W] | -

Genes: ELO2, GSC2, GAS2, GAS3, FKS3, FKS1, GAS4, GAS5, GAS1, KRE6, SKN1, PDC1, PDC6, PDC5, BDH1, CYC1, DLD1, CYC7, DLD3, PGU1, GLC3, GDB1, SGA1, GPH1, GLG1, GSY2, GSY1, GLG2, GLO2, GLO4, GRE2, GRE3, GLO1, SOR1, SUC2, TPS1, TPS2, TSL1, TPS3, NTH1, NTH2, ATH1

Subsystem: Alternate Carbon Metabolism